UMP biosynthesis via de novo pathway in Methanosarcina barkeri

Class: Pyrimidine metabolism

Sub-pathway: (S)-dihydroorotate from bicarbonate
Step 1 of 3: Carbamoyl phosphate synthase large chain, gene carB, UniProt P13258, EC 6.3.4.16, 6.3.5.5
  hydrogencarbonate + L-glutamine + 2 ATP + H2O = carbamoyl phosphate + L-glutamate + 2 ADP + phosphate + 2 H(+) [RHEA:18633]
  hydrogencarbonate + NH4(+) + 2 ATP = carbamoyl phosphate + 2 ADP + phosphate + 2 H(+) [RHEA:18029]
  Cofactors: Mg(2+), Mn(2+)
  Function: Large subunit of the glutamine-dependent carbamoyl phosphate synthetase (CPSase). CPSase catalyzes the formation of carbamoyl phosphate from the ammonia moiety of glutamine, carbonate, and phosphate donated by ATP, constituting the first step of 2 biosynthetic pathways, one leading to arginine and/or urea and the other to pyrimidine nucleotides. The large subunit (synthetase) binds the substrates ammonia (free or transferred from glutamine from the small subunit), hydrogencarbonate and ATP and carries out an ATP-coupled ligase reaction, activating hydrogencarbonate by forming carboxy phosphate which reacts with ammonia to form carbamoyl phosphate.
  Evidence for the pathway: by sequence model
